Differentiation of T cells

Organism: Homo sapiens
Source: Reactome R-HSA-9945266; GO: T cell differentiation (GO:0030217)

Parent pathway: Developmental Biology
Child pathways:
- Differentiation of naive CD4+ T cells to T helper 2 cells (Th2 cells)
- Differentiation of naive CD4+ T cells to T helper 1 cells (Th1 cells)

Thymic seeding progenitors (TSPs), originating from the bone marrow, enter the thymus and pass through six double negative (CD4-/CD8-) stages: DN1, DN2a, DN2b, DN3a, DN3b, and DN4 (reviewed in Sun et al. 2023). T cell receptor components are initially expressed in DN3b cells. Double negative 4 (DN4) cells then express both CD4 and CD8 and are designated double positive (DP) cells. DP cells then differentiate into single positive cells: naive (not yet activated by antigen) CD4+ T cells and naive CD8+ T cells.
Upon stimulation of the T cell receptor (TCR) by antigen, CD4+ T cells are directed by other external factors, notably cytokines, to differentiate into various types of T helper cells. The different types of T helper cells are characterized by master regulatory transcription factors and secreted effector cytokines (reviewed in Lee 2023, Sun et al. 2023):
T helper 1 (Th1) cells are regulated by TBX21 (T-bet) and secrete interferon gamma (IFNG).
T helper 2 (Th2) cells are regulated by GATA3 and secrete IL4, IL5, and IL13.
T helper 9 (Th9) cells are regulated by IRF4 and SPI1 (PU.1) and secrete IL9, IL10, and IL21.
T helper 17 (Th17) cells are regulated by RORC isoform t (RORgammat) and STAT3 (reviewed in Imam et al. 2018) and secrete IL17A, IL17F, and IL22.
T helper 22 (Th22) cells are regulated by TBX21 and STAT3 and secrete IL22, but not IFNG or IL17 (reviewed in Imam et al. 2018).
T follicular helper (Tfh) cells are regulated by BCL6 and secrete IL21.
T regulatory (Treg) cells are regulated by FOXP3 and secrete IL10.
References, PMID: 37332039, 36911803, 29910812

Genes (sub-pathways included) (88): ASH2L, BATF, BMI1, CBX2, CBX4, CBX6, CBX8, CCL3, CHD3, CHD4, CREBBP, CXCR3, DPY30, EP300, ETS1, FOS, GATA3, GATAD2A, GATAD2B, HDAC1, HDAC10, HDAC11, HDAC2, HDAC3, HDAC4, HDAC5, HDAC6, HDAC7, HDAC8, HDAC9, IFNG, IL12RB2, IL13, IL4, IL4R, IL5, IRF4, JUN, KAT2A, KAT2B, KLF13, KMT2A, MAF, MAML1, MAML2, MAML3, MAMLD1, MBD3, MEN1, MTA1, MTA2, MTA3, NCOR1, NCOR2, NFATC1, NFATC2, NOTCH1, NOTCH2, PHC1, PHC2, PHC3, POU2F1, POU2F2, RAD50, RBBP4, RBBP5, RBBP7, RBPJ, RING1, RNF2, RUNX1, RUNX3, SATB1, SCMH1, SMARCA4, SNW1, STAT1, STAT4, STAT5A, STAT5B, STAT6, TBL1X, TBL1XR1, TBX21, TNF, TPST2, WDR5, YY1